NOP58 (NOP58 ribonucleoprotein homolog (yeast))
Signalling relations curated in SPIKE. Organism: Homo sapiens.

- Upstream: MYC activates (+) NOP58 by transcription regulation. MYC putative target genes [Zeller 2006, PMID 17093053]